Text mining of the figure suggests these Homo sapiens genes: PIGS, RHEB, TSC1, TSC2, STAT1, CD163

Caption: Study workflow: Four differential microbial strains were found in the fecal microbiota of Laiwu pigs and Lulai black pigs. Multiple differential metabolites were found in the blood of the two breeds, with tanshinone IIA and royal jelly acid being proven to have anti-adipogenic functions. Correlation analysis revealed that E. siraeum was strongly positively correlated with these anti-adipogenic metabolites, leading to its selection as the target microbe for further functional studies. Gene analysis of E. siraeum showed its involvement in 161 signaling pathways, including the insulin signaling pathway and the PI3K/AKT signaling pathway. Further investigation of the metabolites secreted by E. siraeum revealed their involvement in pathways such as fatty acid degradation. Gavage of high-fat diet mice with E. siraeum metabolites resulted in reduced body weight, white adipocyte size, insulin, leptin, and IL-6 secretion, along with an increase in brown fat cells. Overall, E. siraeum effectively inhibits fat deposition in mice through multiple mechanisms
Paper: Eubacterium siraeum suppresses fat deposition via decreasing the tyrosine-mediated PI3K/AKT signaling pathway in high-fat diet-induced obesity. Xueshuang Lai, et al. Microbiome. 2024;12(NA). PMC11526712, F1
Pathway figure: Study workflow: Four differential microbial strains were found in the fecal microbiota of Laiwu pigs and Lulai black pigs
